SQLE: innate immunity interactions
Curated in InnateDB. Organism: Homo sapiens.

NME2 interacts with SQLE (physical association; SQLE dna). chromatin immunoprecipitation assay, epithelial cell of lung, lung adenocarcinoma cell line, PMID 25249619
SQLE interacts with IRF4 (transcriptional regulation; SQLE dna). chromatin immunoprecipitation assays, B cell, myeloma cell line, PMID 18568025